Organism: Saccharomyces cerevisiae S288C
Source: YHTP2008, clusters from affinity purification and mass spectrometry

Subunits:
MIR1
PET9

Complex: High-throughput cluster 371